EC 1.12.1.3: hydrogen dehydrogenase (NADP(+))

Other names: NADP(+)-linked hydrogenase; NADP(+)-reducing hydrogenase
Class: Oxidoreductases (EC 1.-.-.-) > Acting on hydrogen as donors (EC 1.12.-.-) > With NAD(+) or NADP(+) as acceptor (EC 1.12.1.-)
Reaction catalysed:
- H2 + NADP(+) = NADPH + H(+)
Rhea reactions: H2 + NADP(+) = NADPH + H(+) (RHEA:18637)
Comments:
- The protein from the bacterium Desulfovibrio fructosovorans exclusively functions as a hydrogen dehydrogenase, while the enzyme from the archaeon Pyrococcus furiosus is part of a heterotetrameric complex where the alpha and delta subunits function as a hydrogenase while the beta and gamma subunits function as sulfur reductase (EC 1.12.98.4).
- Different from EC 1.12.1.5.
Cofactors recorded on its proteins: [4Fe-4S] cluster (2), Ni(2+) (2), [2Fe-2S] cluster (1), Fe cation (1), [3Fe-4S] cluster (1)

Swiss-Prot proteins (6 in 2 organisms):
- Pyrococcus furiosus (strain ATCC 43587 / DSM 3638 / JCM 8422 / Vc1): hydA (E7FI44), hydD (E7FHU4)
- Solidesulfovibrio fructosivorans (Desulfovibrio fructosivorans): hndA (Q46505), hndB (Q46506), hndC (Q46507), hndD (Q46508)
